EC 4.2.2.17: inulin fructotransferase (DFA-I-forming)

Other names: inulin D-fructosyl-D-fructosyltransferase (1,2':1',2-dianhydride-forming); inulin D-fructosyl-D-fructosyltransferase (forming alpha-D-fructofuranose beta-D-fructofuranose 1,2':1',2-dianhydride); inulin fructotransferase (depolymerizing, difructofuranose-1,2':2',1-dianhydride-forming); inulin fructotransferase (DFA-I-producing)
Class: Lyases (EC 4.-.-.-) > Carbon-oxygen lyases (EC 4.2.-.-) > Acting on polysaccharides (EC 4.2.2.-)
Reaction catalysed:
- Produces alpha-D-fructofuranose beta-D-fructofuranose 1,2':2,1'-dianhydride (DFA I) by successively eliminating the diminishing (2->1)-beta-D-fructan (inulin) chain from the terminal D-fructosyl-D-fructosyl disaccharide
Comments:
- This enzyme, like EC 4.2.2.16 and EC 4.2.2.18 sequentially eliminates disaccharides from the non-reducing terminus of the fructan chain, with the disaccharide leaving as a difructose dianhydride.
- These enzymes have long been known as fructotransferases, so this is retained in the description (official name).
- Since the transfer is intramolecular, the reaction is an elimination and, hence, the enzyme is a lyase, belonging in enzyme class 4.-.-.-.
- Formerly EC 2.4.1.200.

Swiss-Prot proteins (1 in 1 organisms):
- Arthrobacter globiformis: P19870
